ModelSEED biochemistry: EC 2.7.1 (part 2 of 6)

694 reactions.

ATP + MANNOSE <=> ADP + H+ + D-Hexose 6-phosphate
  Hexokinase, rxn38884; EC 2.7.1.1; dG'0 -4.7 +/- 0.4 kcal/mol (eQuilibrator); also called Glucokinase; Hexokinase type IV
ATP + D-Fructose <=> ADP + H+ + D-fructose-1-phosphate
  ATP:D-fructose 1-phosphotransferase, rxn00627; EC 2.7.1.3; dG'0 -5.2 +/- 1.5 kcal/mol (dGPredictor); KEGG R00866
ATP + Volemulose <=> ADP + H+ + Sedoheptulose 1-phosphate
  ATP:sedoheptulose 1-phosphotransferase, rxn02703; EC 2.7.1.3; dG'0 -3.1 +/- 1.5 kcal/mol (dGPredictor); KEGG R03819; MetaCyc RXN-19915
ATP + beta-D-Sedoheptulose <=> ADP + H+ + Sedoheptulose 1-phosphate
  ATP:sedoheptulose 1-phosphotransferase, rxn15430; EC 2.7.1.3; dG'0 0.1 +/- 0.5 kcal/mol (eQuilibrator); KEGG R03819
ATP + beta-D-Fructose <=> ADP + H+ + D-fructose-1-phosphate
  ATP:D-fructose 1-phosphotransferase, rxn19991; EC 2.7.1.3; dG'0 -3.7 +/- 0.5 kcal/mol (eQuilibrator); MetaCyc KETOHEXOKINASE-RXN; Rhea 18145, 18146, 18147, 18148; also called ketohexokinase; ketohexokinase (phosphorylating)
ATP + beta-D-Fructose <=> ADP + H+ + D-fructose-1-phosphate
  ATP:D-fructose 1-phosphotransferase, rxn34759; EC 2.7.1.3; dG'0 -3.7 +/- 0.5 kcal/mol (eQuilibrator); MetaCyc KETOHEXOKINASE-RXN; Rhea 18145, 18146, 18147, 18148; also called ketohexokinase; ketohexokinase (phosphorylating); obsolete duplicate of rxn19991
ATP + L-Lyxulose <=> ADP + H+ + L-Xylulose 1-phosphate
  ATP:L-xylulose 1-phosphotransferase, rxn01390; EC 2.7.1.5; dG'0 -4.6 +/- 0.8 kcal/mol (eQuilibrator); KEGG R01902
ATP + L-Rhamnulose <=> ADP + H+ + L-Rhamnulose 1-phosphate
  ATP:L-rhamnulose 1-phosphotransferase, rxn02161; EC 2.7.1.5; dG'0 -3.1 +/- 1.5 kcal/mol (dGPredictor); KEGG R03014; MetaCyc RHAMNULOKIN-RXN; BiGG RMK; Rhea 20117, 20118, 20119, 20120; also called L-rhamnulokinase; L-rhamnulose kinase; RhuK; rhamnulokinase
ATP + CPD-16567 <=> ADP + H+ + L-Rhamnulose 1-phosphate
  unnamed reaction, rxn43037; EC 2.7.1.5; dG'0 0.4 +/- 0.7 kcal/mol (eQuilibrator); MetaCyc RHAMNULOKIN-RXN
ATP + Galactose <=> ADP + H+ + D-Galactose 1-phosphate
  ATP:D-galactose 1-phosphotransferase, rxn00808; EC 2.7.1.6; dG'0 -1.9 +/- 0.0 kcal/mol (openTECR); KEGG R01092; BiGG GAL1, GALK, GALKr; also called galactokinase
ATP + beta D-Galactose <=> ADP + H+ + D-Galactose 1-phosphate
  ATP:D-galactose 1-phosphotransferase, rxn15120; EC 2.7.1.6; dG'0 -1.9 +/- 0.0 kcal/mol (openTECR); KEGG R01092; also called Galactokinase
ATP + alpha-D-Galactose <=> ADP + H+ + D-Galactose 1-phosphate
  ATP:D-galactose 1-phosphotransferase, rxn15121; EC 2.7.1.6; dG'0 -1.9 +/- 0.0 kcal/mol (openTECR); KEGG R01092; MetaCyc GALACTOKIN-RXN; Rhea 13553, 13554, 13555, 13556; also called ATP:D-galactose-1-phosphotransferase; ATP:alpha-D-galactose 1-phosphotransferase; galactokinase; galactokinase (phosphorylating)
ATP + beta D-Galactose <=> ADP + H+ + D-Galactose 1-phosphate
  Galactokinase, rxn32406; EC 2.7.1.6; dG'0 -1.9 +/- 0.0 kcal/mol (openTECR); KEGG R01092; also called ATP:D-galactose 1-phosphotransferase; obsolete duplicate of rxn15120, rxn32409
ATP + beta D-Galactose <=> ADP + H+ + D-Galactose 1-phosphate
  Galactokinase, rxn32409; EC 2.7.1.6; dG'0 -1.9 +/- 0.0 kcal/mol (openTECR); KEGG R01092; also called ATP:D-galactose 1-phosphotransferase; obsolete duplicate of rxn15120, rxn32406
ATP + Galactose <=> ADP + H+ + D-Galactose 1-phosphate
  galactokinase, chloroplast, rxn34770; EC 2.7.1.6; dG'0 -1.9 +/- 0.0 kcal/mol (openTECR); KEGG R01092; BiGG GAL1, GALK, GALKr; also called ATP:D-galactose 1-phosphotransferase; galactokinase; obsolete duplicate of rxn00808
ATP + MANNOSE <=> ADP + H+ + D-mannose-6-phosphate
  mannokinase, rxn20176; EC 2.7.1.7; dG'0 -5.4 +/- 0.5 kcal/mol (eQuilibrator); MetaCyc MANNKIN-RXN; also called ATP:D-mannose 6-phosphotransferase; D-fructose (D-mannose) kinase; mannokinase (phosphorylating)
ATP + MANNOSE <=> ADP + H+ + D-mannose-6-phosphate
  mannokinase, rxn20177; EC 2.7.1.7; dG'0 -5.4 +/- 0.5 kcal/mol (eQuilibrator); MetaCyc MANNKIN-RXN; also called ATP:D-mannose 6-phosphotransferase; D-fructose (D-mannose) kinase; mannokinase (phosphorylating); obsolete duplicate of rxn20176
ATP + H+ + Glucose-1-phosphate <=> ADP + alpha-D-glucose-1,6-biphosphate
  ATP:D-glucose-1-phosphate 6-phosphotransferase, rxn00696; EC 2.7.1.10; KEGG R00949; MetaCyc PHOSPHOGLUCOKINASE-RXN; also called ATP:alpha-D-glucose-1-phosphate 6-phosphotransferase; glucose-phosphate kinase; phosphoglucokinase; phosphoglucokinase (phosphorylating)
ATP + Glucose-1-phosphate <=> ADP + H+ + D-glucose-1,6-biphosphate
  ATP:D-glucose-1-phosphate 6-phosphotransferase, rxn39278; EC 2.7.1.10; dG'0 -3.8 +/- 1.5 kcal/mol (dGPredictor); KEGG R00949; MetaCyc PHOSPHOGLUCOKINASE-RXN; Rhea 13377, 13378, 13379, 13380
ATP + D-fructose-6-phosphate <=> ADP + H+ + D-fructose-1,6-bisphosphate
  ATP:D-fructose-6-phosphate 1-phosphotransferase, rxn00545; EC 2.7.1.11; dG'0 -4.7 +/- 0.7 kcal/mol (openTECR); KEGG R00756; BiGG PFK, PFK1_1, PFK2; also called phosphofructokinase
CTP + D-fructose-6-phosphate <=> H+ + CDP + D-fructose-1,6-bisphosphate
  CTP:D-fructose-6-phosphate 1-phosphotransferase, rxn00554; EC 2.7.1.11; dG'0 -4.8 +/- 1.6 kcal/mol (dGPredictor); KEGG R00767
UTP + D-fructose-6-phosphate <=> UDP + H+ + D-fructose-1,6-bisphosphate
  UTP:D-fructose-6-phosphate 1-phosphotransferase, rxn00556; EC 2.7.1.11; dG'0 -4.8 +/- 1.6 kcal/mol (dGPredictor); KEGG R00769
ITP + D-fructose-6-phosphate <=> H+ + IDP + D-fructose-1,6-bisphosphate
  ITP:D-fructose-6-phosphate 1-phosphotransferase, rxn00557; EC 2.7.1.11; dG'0 -4.8 +/- 1.6 kcal/mol (dGPredictor); KEGG R00770
ATP + Sedoheptulose7-phosphate <=> ADP + H+ + Sedoheptulose 1,7-bisphosphate
  ATP:Sedoheptulose 7-phosphate 1-phosphotransferase, rxn01343; EC 2.7.1.11; dG'0 -2.1 +/- 0.8 kcal/mol (eQuilibrator); KEGG R01843; MetaCyc RXN0-6541; BiGG PFK1_3, PFK_3; Rhea 31443, 31444, 31445, 31446; also called Phosphofructokinase 1
CTP + Sedoheptulose7-phosphate <=> H+ + CDP + Sedoheptulose 1,7-bisphosphate
  CTP:Sedoheptulose 7-phosphate 1-phosphotransferase, rxn01346; EC 2.7.1.11
UTP + Sedoheptulose7-phosphate <=> UDP + H+ + Sedoheptulose 1,7-bisphosphate
  UTP:Sedoheptulose 7-phosphate 1-phosphotransferase, rxn01347; EC 2.7.1.11
ITP + Sedoheptulose7-phosphate <=> H+ + IDP + Sedoheptulose 1,7-bisphosphate
  ITP:Sedoheptulose 7-phosphate 1-phosphotransferase, rxn01348; EC 2.7.1.11
ATP + D-Tagatose 6-phosphate <=> ADP + H+ + D-Tagatose 1,6-biphosphate
  ATP:D-tagatose-6-phosphate 1-phosphotransferase, rxn02314; EC 2.7.1.11, 2.7.1.144, 2.7.1.56; dG'0 -4.7 +/- 0.7 kcal/mol (openTECR); KEGG R03236; MetaCyc TAGAKIN-RXN; Rhea 12420, 12421, 12422, 12423; also called Phosphotagatokinase; tagatose-6-phosphate kinase
CTP + D-Tagatose 6-phosphate <=> H+ + CDP + D-Tagatose 1,6-biphosphate
  CTP:D-Tagatose 6-phosphate 1-phosphotransferase, rxn02315; EC 2.7.1.11; dG'0 -4.8 +/- 1.6 kcal/mol (dGPredictor); KEGG R03237
UTP + D-Tagatose 6-phosphate <=> UDP + H+ + D-Tagatose 1,6-biphosphate
  UTP:D-Tagatose 6-phosphate 1-phosphotransferase, rxn02316; EC 2.7.1.11; dG'0 -4.8 +/- 1.6 kcal/mol (dGPredictor); KEGG R03238
ITP + D-Tagatose 6-phosphate <=> H+ + IDP + D-Tagatose 1,6-biphosphate
  ITP:D-Tagatose 6-phosphate 1-phosphotransferase, rxn02317; EC 2.7.1.11; dG'0 -4.8 +/- 1.6 kcal/mol (dGPredictor); KEGG R03239
CTP + beta-D-Fructose 6-phosphate <=> H+ + CDP + beta-D-Fructose 1,6-bisphosphate
  CTP:D-fructose-6-phosphate 1-phosphotransferase, rxn15063; EC 2.7.1.11; dG'0 -5.5 +/- 0.8 kcal/mol (eQuilibrator); KEGG R00767
UTP + beta-D-Fructose 6-phosphate <=> UDP + H+ + beta-D-Fructose 1,6-bisphosphate
  UTP:D-fructose-6-phosphate 1-phosphotransferase, rxn15065; EC 2.7.1.11; dG'0 -4.3 +/- 0.5 kcal/mol (eQuilibrator); KEGG R00769
ITP + beta-D-Fructose 6-phosphate <=> H+ + IDP + beta-D-Fructose 1,6-bisphosphate
  ITP:D-fructose-6-phosphate 1-phosphotransferase, rxn15066; EC 2.7.1.11; dG'0 -3.4 +/- 0.5 kcal/mol (eQuilibrator); KEGG R00770
ATP + beta-D-Fructose 6-phosphate <=> ADP + H+ + beta-D-Fructose 1,6-bisphosphate
  ATP:D-fructose-6-phosphate 1-phosphotransferase, rxn15493; EC 2.7.1.11; dG'0 -4.7 +/- 0.7 kcal/mol (openTECR); KEGG R04779; MetaCyc 6PFRUCTPHOS-RXN; Rhea 16109, 16110, 16111, 16112; also called 6-phosphofructokinase; 6-phosphofructose 1-kinase; ATP-dependent phosphofructokinase; D-fructose-6-phosphate 1-phosphotransferase
ATP + beta-D-Fructose 6-phosphate <=> ADP + H+ + beta-D-Fructose 1,6-bisphosphate
  phosphofructokinase (phosphorylating), rxn19015; EC 2.7.1.11; dG'0 -4.7 +/- 0.7 kcal/mol (openTECR); KEGG R04779; MetaCyc 6PFRUCTPHOS-RXN; Rhea 16109, 16110, 16111, 16112; also called 6-phosphofructokinase; 6-phosphofructose 1-kinase; ATP-dependent phosphofructokinase; ATP:D-fructose-6-phosphate 1-phosphotransferase; obsolete duplicate of rxn15493, rxn38002, rxn38003, rxn38004
ATP + H+ + D-Tagatose 6-phosphate <=> ADP + D-Tagatose 1,6-biphosphate
  Phosphofructokinase, rxn30050; EC 2.7.1.11; BiGG PFK_2
ATP + D-fructose-6-phosphate => 3 ADP + D-fructose-1,6-bisphosphate
  ATP:D-fructose-6-phosphate 1-phosphotransferase, rxn31649; EC 2.7.1.11; dG'0 -687.7 +/- 1.9 kcal/mol (dGPredictor); not balanced as written (MI:C:20/H:23/N:10/O:20/P:4|CI:-7)
UTP + D-fructose-6-phosphate => ADP + UDP + D-fructose-1,6-bisphosphate
  UTP:D-fructose-6-phosphate 1-phosphotransferase, rxn31652; EC 2.7.1.11; dG'0 -346.1 +/- 1.6 kcal/mol (dGPredictor); not balanced as written (MI:C:10/H:11/N:5/O:10/P:2|CI:-4)
ITP + D-fructose-6-phosphate => ADP + IDP + D-fructose-1,6-bisphosphate
  ITP:D-fructose-6-phosphate 1-phosphotransferase, rxn31653; EC 2.7.1.11; dG'0 -346.1 +/- 1.6 kcal/mol (dGPredictor); not balanced as written (MI:C:10/H:11/N:5/O:10/P:2|CI:-4)
ATP + Sedoheptulose7-phosphate => 3 ADP + Sedoheptulose 1,7-bisphosphate
  ATP:Sedoheptulose 7-phosphate 1-phosphotransferase, rxn31658; EC 2.7.1.11; not balanced as written (MI:C:20/H:23/N:10/O:20/P:4|CI:-7)
UTP + D-Tagatose 6-phosphate <=> UDP + H+ + D-Tagatose 1,6-biphosphate
  UTP:D-Tagatose 6-phosphate 1-phosphotransferase, rxn32492; EC 2.7.1.11; dG'0 -4.8 +/- 1.6 kcal/mol (dGPredictor); KEGG R03238; obsolete duplicate of rxn02316
ITP + D-Tagatose 6-phosphate <=> H+ + IDP + D-Tagatose 1,6-biphosphate
  ITP:D-Tagatose 6-phosphate 1-phosphotransferase, rxn32571; EC 2.7.1.11; dG'0 -4.8 +/- 1.6 kcal/mol (dGPredictor); KEGG R03239; obsolete duplicate of rxn02317
CTP + D-Tagatose 6-phosphate <=> H+ + CDP + D-Tagatose 1,6-biphosphate
  CTP:D-Tagatose 6-phosphate 1-phosphotransferase, rxn32803; EC 2.7.1.11; dG'0 -4.8 +/- 1.6 kcal/mol (dGPredictor); KEGG R03237; obsolete duplicate of rxn02315
ATP + D-Tagatose 6-phosphate <=> ADP + H+ + D-Tagatose 1,6-biphosphate
  ATP:D-tagatose-6-phosphate 1-phosphotransferase, rxn33087; EC 2.7.1.11, 2.7.1.144, 2.7.1.56; dG'0 -4.7 +/- 0.7 kcal/mol (openTECR); KEGG R03236; MetaCyc TAGAKIN-RXN; Rhea 12420, 12421, 12422, 12423; also called Phosphotagatokinase; tagatose-6-phosphate kinase; obsolete duplicate of rxn02314
ATP + D-fructose-6-phosphate <=> ADP + H+ + beta-D-Fructose 1,6-bisphosphate
  6-phosphofructokinase, rxn33754; EC 2.7.1.11; dG'0 -4.7 +/- 0.7 kcal/mol (openTECR)
ATP + beta-D-Fructose 6-phosphate <=> ADP + Fructose-1,6-Phosphate
  Phosphofructosekinase, rxn33839; EC 2.7.1.11; not balanced as written (CPDFORMERROR)
ATP + D-fructose-6-phosphate <=> ADP + H+ + D-fructose-1,6-bisphosphate
  phosphofructokinase, rxn34257; EC 2.7.1.11; dG'0 -4.7 +/- 0.7 kcal/mol (openTECR); KEGG R00756; BiGG PFK, PFK1_1, PFK2; also called ATP:D-fructose-6-phosphate 1-phosphotransferase; obsolete duplicate of rxn00545
ATP + beta-D-Fructose 6-phosphate <=> ADP + H+ + beta-D-Fructose 1,6-bisphosphate
  6PFRUCTPHOS-RXN.e, rxn38002; EC 2.7.1.11; dG'0 -4.7 +/- 0.7 kcal/mol (openTECR); KEGG R04779; MetaCyc 6PFRUCTPHOS-RXN; Rhea 16109, 16110, 16111, 16112; also called 6-phosphofructokinase; 6-phosphofructose 1-kinase; ATP-dependent phosphofructokinase; ATP:D-fructose-6-phosphate 1-phosphotransferase; obsolete duplicate of rxn15493, rxn19015, rxn38003, rxn38004
ATP + beta-D-Fructose 6-phosphate <=> ADP + H+ + beta-D-Fructose 1,6-bisphosphate
  6PFRUCTPHOS-RXN.n, rxn38003; EC 2.7.1.11; dG'0 -4.7 +/- 0.7 kcal/mol (openTECR); KEGG R04779; MetaCyc 6PFRUCTPHOS-RXN; Rhea 16109, 16110, 16111, 16112; also called 6-phosphofructokinase; 6-phosphofructose 1-kinase; ATP-dependent phosphofructokinase; ATP:D-fructose-6-phosphate 1-phosphotransferase; obsolete duplicate of rxn15493, rxn19015, rxn38002, rxn38004
ATP + beta-D-Fructose 6-phosphate <=> ADP + H+ + beta-D-Fructose 1,6-bisphosphate
  6PFRUCTPHOS-RXN.w, rxn38004; EC 2.7.1.11; dG'0 -4.7 +/- 0.7 kcal/mol (openTECR); KEGG R04779; MetaCyc 6PFRUCTPHOS-RXN; Rhea 16109, 16110, 16111, 16112; also called 6-phosphofructokinase; 6-phosphofructose 1-kinase; ATP-dependent phosphofructokinase; ATP:D-fructose-6-phosphate 1-phosphotransferase; obsolete duplicate of rxn15493, rxn19015, rxn38002, rxn38003
ATP + GLCN <=> ADP + H+ + 6-Phospho-D-gluconate
  ATP:D-Gluconate 6-phosphotransferase, rxn01275; EC 2.7.1.12; dG'0 -3.6 +/- 1.5 kcal/mol (dGPredictor); KEGG R01737; MetaCyc GLUCONOKIN-RXN; BiGG GNK, GNKr; Rhea 19433, 19434, 19435, 19436; also called Gluconokinase; gluconate kinase; gluconokinase (phosphorylating)
ATP + GLCN <=> ADP + H+ + 6-Phospho-D-gluconate
  Gluconokinase, rxn34226; EC 2.7.1.12; dG'0 -3.6 +/- 1.5 kcal/mol (dGPredictor); KEGG R01737; MetaCyc GLUCONOKIN-RXN; BiGG GNK, GNKr; Rhea 19433, 19434, 19435, 19436; also called ATP:D-Gluconate 6-phosphotransferase; ATP:D-gluconate 6-phosphotransferase; gluconate kinase; gluconokinase (phosphorylating); obsolete duplicate of rxn01275
ATP + 2-Dehydro-D-gluconate <=> ADP + H+ + 6-Phospho-2-dehydro-D-gluconate
  ATP:2-dehydro-D-gluconate 6-phosphate, rxn01921; EC 2.7.1.13; dG'0 -3.6 +/- 1.5 kcal/mol (dGPredictor); KEGG R02658; MetaCyc DEHYDOGLUCONOKINASE-RXN; Rhea 10788, 10789, 10790, 10791; also called 2-ketogluconate kinase; 2-ketogluconokinase; ATP:2-dehydro-D-gluconate 6-phosphotransferase; dehydrogluconokinase
ATP + Volemulose <=> ADP + H+ + Sedoheptulose7-phosphate
  ATP:sedoheptulose 7-phosphate, rxn01344; EC 2.7.1.14; dG'0 -4.7 +/- 0.6 kcal/mol (eQuilibrator); KEGG R01844; MetaCyc SEDOHEPTULOKINASE-RXN; Rhea 23844, 23845, 23846, 23847; also called ATP:sedoheptulose 7-phosphotransferase; heptulokinase; sedoheptulokinase; sedoheptulokinase (phosphorylating)
ATP + beta-D-Sedoheptulose <=> ADP + H+ + Sedoheptulose7-phosphate
  ATP:sedoheptulose 7-phosphate, rxn15272; EC 2.7.1.14; dG'0 -2.0 +/- 0.7 kcal/mol (eQuilibrator); KEGG R01844
ATP + D-Ribose <=> ADP + H+ + ribose-5-phosphate
  ATP:D-ribose 5-phosphotransferase, rxn00772; EC 2.7.1.15; dG'0 -3.8 +/- 1.5 kcal/mol (dGPredictor); KEGG R01051; MetaCyc RIBOKIN-RXN; BiGG RBKr; Rhea 13697, 13698, 13699, 13700; also called Ribokinase; ribokinase reversible
ADP + H+ + deoxyribose-5-phosphate <=> ATP + Thyminose
  R02750, rxn01987; EC 2.7.1.15; dG'0 3.8 +/- 1.5 kcal/mol (dGPredictor); KEGG R02750; BiGG DRBK, DRBKr, RBK1_2; Rhea 30871, 30872, 30873, 30874; also called Deoxyribokinase; Probable ribokinase
ATP + RIBOSE <=> ADP + H+ + ribose-5-phosphate
  deoxyribokinase, rxn20780; EC 2.7.1.15; dG'0 -3.2 +/- 0.4 kcal/mol (eQuilibrator); MetaCyc RIBOKIN-RXN; also called ATP:D-ribose 5-phosphotransferase; D-ribokinase; Ribokinase; ribokinase (phosphorylating)
ATP + RIBOSE <=> ADP + H+ + ribose-5-phosphate
  RIBOKIN-RXN.d, rxn28142; EC 2.7.1.15; dG'0 -3.2 +/- 0.4 kcal/mol (eQuilibrator); MetaCyc RIBOKIN-RXN; also called ATP:D-ribose 5-phosphotransferase; D-ribokinase; Ribokinase; deoxyribokinase; obsolete duplicate of rxn20780, rxn28143, rxn38285
ATP + RIBOSE <=> ADP + H+ + ribose-5-phosphate
  Ribokinase, rxn28143; EC 2.7.1.15; dG'0 -3.2 +/- 0.4 kcal/mol (eQuilibrator); MetaCyc RIBOKIN-RXN; also called ATP:D-ribose 5-phosphotransferase; D-ribokinase; deoxyribokinase; ribokinase (phosphorylating); obsolete duplicate of rxn20780, rxn28142, rxn38285
ATP + D-Ribose <=> ADP + H+ + alpha-D-Ribose 5-phosphate
  ribokinase, rxn30058; EC 2.7.1.15; dG'0 -5.0 +/- 0.5 kcal/mol (eQuilibrator); BiGG RBK, RBK1_1
ATP + Ribose <=> ADP + H+ + ribose-5-phosphate
  RIBOKIN-RXN, rxn30765; EC 2.7.1.15; dG'0 -1.3 +/- 0.5 kcal/mol (eQuilibrator); also called Ribokinase
ATP + D-Ribose <=> ADP + H+ + ribose-5-phosphate
  Ribokinase, rxn33469; EC 2.7.1.15; dG'0 -3.8 +/- 1.5 kcal/mol (dGPredictor); KEGG R01051; MetaCyc RIBOKIN-RXN; BiGG RBKr; Rhea 13697, 13698, 13699, 13700; also called ATP:D-ribose 5-phosphotransferase; ribokinase reversible; obsolete duplicate of rxn00772
ATP + Ribose <=> ADP + H+ + ribose-5-phosphate
  Ribokinase, rxn33869; EC 2.7.1.15; dG'0 -1.3 +/- 0.5 kcal/mol (eQuilibrator); also called RIBOKIN-RXN; obsolete duplicate of rxn30765, rxn33870
ATP + Ribose <=> ADP + H+ + ribose-5-phosphate
  Ribokinase, rxn33870; EC 2.7.1.15; dG'0 -1.3 +/- 0.5 kcal/mol (eQuilibrator); also called RIBOKIN-RXN; obsolete duplicate of rxn30765, rxn33869
ATP + beta-D-Ribofuranose <=> ADP + H+ + ribose-5-phosphate
  deoxyribokinase, rxn37018; EC 2.7.1.15; dG'0 -2.7 +/- 0.4 kcal/mol (eQuilibrator); MetaCyc RIBOKIN-RXN; also called ATP:D-ribose 5-phosphotransferase; D-ribokinase; ribokinase; ribokinase (phosphorylating)
ATP + RIBOSE <=> ADP + H+ + ribose-5-phosphate
  RIBOKIN-RXN.e, rxn38285; EC 2.7.1.15; dG'0 -3.2 +/- 0.4 kcal/mol (eQuilibrator); MetaCyc RIBOKIN-RXN; also called ATP:D-ribose 5-phosphotransferase; D-ribokinase; Ribokinase; deoxyribokinase; obsolete duplicate of rxn20780, rxn28142, rxn28143
ATP + Thyminose <=> ADP + H+ + DEOXY-RIBOSE-5P
  unnamed reaction, rxn46094; EC 2.7.1.15; dG'0 -3.8 +/- 1.5 kcal/mol (dGPredictor); MetaCyc RXN-14223
ATP + D-Ribulose <=> ADP + H+ + D-Ribulose5-phosphate
  ATP:D-ribulose 5-phosphotransferase, rxn01114; EC 2.7.1.16, 2.7.1.47; dG'0 -5.2 +/- 0.5 kcal/mol (eQuilibrator); KEGG R01526; MetaCyc D-RIBULOKIN-RXN, RIBULOKIN-RXN; BiGG RBK_D, RBK_Dr; Rhea 17601, 17602, 17603, 17604; also called D-ribulokinase; D-ribulokinase (phosphorylating); D-ribulokinase (reversible)
ATP + L-Ribulose <=> ADP + H+ + L-ribulose-5-phosphate
  ATP:L-ribulose 5-phosphotransferase, rxn01763; EC 2.7.1.16; dG'0 -2.2 +/- 0.6 kcal/mol (eQuilibrator); KEGG R02439; MetaCyc RIBULOKIN-RXN, RXN0-5116; BiGG RBK_L1, RBK_L1r, RBLK1; Rhea 22072, 22073, 22074, 22075; also called L-ribulokinase (L-ribulose); L-ribulokinase (L-ribulose) (reversible)
ATP + alpha-D-Ribulose <=> ADP + H+ + D-Ribulose5-phosphate
  ATP:D-ribulose 5-phosphotransferase, rxn15219; EC 2.7.1.16; dG'0 -1.1 +/- 0.4 kcal/mol (eQuilibrator); KEGG R01526
ATP + Ribuloses <=> ADP + H+ + Ribulose-phosphates
  L-ribulokinase, rxn20787; EC 2.7.1.16; dG'0 -2.6 +/- 0.4 kcal/mol (eQuilibrator); MetaCyc RIBULOKIN-RXN; also called ATP:L(or D)-ribulose 5-phosphotransferase; ribulokinase; ribulokinase (phosphorylating)
ATP + D-Lyxulose <=> ADP + H+ + D-Xylulose5-phosphate
  ATP:D-xylulose 5-phosphotransferase, rxn01199; EC 2.7.1.17; dG'0 -5.0 +/- 0.7 kcal/mol (eQuilibrator); KEGG R01639; MetaCyc XYLULOKIN-RXN; BiGG XKS1, XYLK; Rhea 10964, 10965, 10966, 10967; also called D-xylulokinase; Xylulokinase; xylulokinase (phosphorylating); xylulose kinase
ATP + D-Lyxulose <=> ADP + H+ + D-Xylulose5-phosphate
  Xylulokinase, rxn32114; EC 2.7.1.17; dG'0 -5.0 +/- 0.7 kcal/mol (eQuilibrator); KEGG R01639; MetaCyc XYLULOKIN-RXN; BiGG XKS1, XYLK; Rhea 10964, 10965, 10966, 10967; also called ATP:D-xylulose 5-phosphotransferase; D-xylulokinase; xylulokinase (phosphorylating); xylulose kinase; obsolete duplicate of rxn01199, rxn32122
ATP + D-Lyxulose <=> ADP + H+ + D-Xylulose5-phosphate
  Xylulokinase, rxn32122; EC 2.7.1.17; dG'0 -5.0 +/- 0.7 kcal/mol (eQuilibrator); KEGG R01639; MetaCyc XYLULOKIN-RXN; BiGG XKS1, XYLK; Rhea 10964, 10965, 10966, 10967; also called ATP:D-xylulose 5-phosphotransferase; D-xylulokinase; xylulokinase (phosphorylating); xylulose kinase; obsolete duplicate of rxn01199, rxn32114
ATP + ribose-5-phosphate <=> ADP + H+ + Ribose 1,5-bisphosphate
  ATP:D-ribose-5-phosphate 1-phosphotransferase, rxn00771; EC 2.7.1.18; dG'0 -2.5 +/- 0.6 kcal/mol (eQuilibrator); KEGG R01050; MetaCyc PHOSPHORIBOKINASE-RXN; Rhea 21216, 21217, 21218, 21219; also called phosphoribokinase; phosphoribokinase (phosphorylating)
ATP + alpha-D-Ribose 5-phosphate <=> ADP + H+ + Ribose 1,5-bisphosphate
  ATP:D-ribose-5-phosphate 1-phosphotransferase, rxn15109; EC 2.7.1.18; dG'0 -2.6 +/- 0.4 kcal/mol (eQuilibrator); KEGG R01050
ATP + D-Ribulose5-phosphate <=> ADP + H+ + D-Ribulose 1,5-bisphosphate
  ATP:D-ribulose-5-phosphate 1-phosphotransferase, rxn01111; EC 2.7.1.19; dG'0 -3.1 +/- 1.5 kcal/mol (dGPredictor); KEGG R01523; MetaCyc PHOSPHORIBULOKINASE-RXN; BiGG PRKIN; Rhea 19365, 19366, 19367, 19368; also called 5-phosphoribulose kinase; PKK; PRK; PRuK
ATP + D-Ribulose5-phosphate <=> ADP + H+ + D-Ribulose 1,5-bisphosphate
  PHOSPHORIBULOKINASE-RXN.d, rxn28078; EC 2.7.1.19; dG'0 -3.1 +/- 1.5 kcal/mol (dGPredictor); KEGG R01523; MetaCyc PHOSPHORIBULOKINASE-RXN; BiGG PRKIN; Rhea 19365, 19366, 19367, 19368; also called 5-phosphoribulose kinase; ATP:D-ribulose-5-phosphate 1-phosphotransferase; PKK; PRK; obsolete duplicate of rxn01111, rxn38263
ATP + L-ribulose-5-phosphate <=> ADP + H+ + D-Ribulose 1,5-bisphosphate
  Phosphoibulokinase, rxn33877; EC 2.7.1.19; dG'0 -4.6 +/- 0.7 kcal/mol (eQuilibrator)
ATP + D-Ribulose5-phosphate <=> ADP + H+ + D-Ribulose 1,5-bisphosphate
  PHOSPHORIBULOKINASE-RXN.e, rxn38263; EC 2.7.1.19; dG'0 -3.1 +/- 1.5 kcal/mol (dGPredictor); KEGG R01523; MetaCyc PHOSPHORIBULOKINASE-RXN; BiGG PRKIN; Rhea 19365, 19366, 19367, 19368; also called 5-phosphoribulose kinase; ATP:D-ribulose-5-phosphate 1-phosphotransferase; PKK; PRK; obsolete duplicate of rxn01111, rxn28078
ATP + Adenosine <=> ADP + AMP + H+
  ATP:adenosine 5'-phosphotransferase, rxn00134; EC 2.7.1.20, 2.7.1.74; dG'0 -3.8 +/- 1.5 kcal/mol (dGPredictor); KEGG R00185; MetaCyc ADENOSINE-KINASE-RXN; BiGG ADNK1, YJR105W; Rhea 20824, 20825, 20826, 20827; also called Adenosine kinase; adenosine kinase; adenosine kinase (phosphorylating)
ATP + Adenosine <=> ADP + AMP + H+
  Adenosine kinase, rxn27678; EC 2.7.1.20, 2.7.1.74; dG'0 -3.8 +/- 1.5 kcal/mol (dGPredictor); KEGG R00185; MetaCyc ADENOSINE-KINASE-RXN; BiGG ADNK1, YJR105W; Rhea 20824, 20825, 20826, 20827; also called ATP:adenosine 5'-phosphotransferase; adenosine kinase (phosphorylating); obsolete duplicate of rxn00134, rxn38020
ATP + Adenosine <=> ADP + AMP + H+
  ADENOSINE-KINASE-RXN.d, rxn38020; EC 2.7.1.20, 2.7.1.74; dG'0 -3.8 +/- 1.5 kcal/mol (dGPredictor); KEGG R00185; MetaCyc ADENOSINE-KINASE-RXN; BiGG ADNK1, YJR105W; Rhea 20824, 20825, 20826, 20827; also called ATP:adenosine 5'-phosphotransferase; Adenosine kinase; adenosine kinase; adenosine kinase (phosphorylating); obsolete duplicate of rxn00134, rxn27678
ATP + Thymidine <=> ADP + H+ + dTMP
  ATP:thymidine 5'-phosphotransferase, rxn01143; EC 2.7.1.21; KEGG R01567; MetaCyc THYKI-RXN; BiGG TMDK1, U16; Rhea 19129, 19130, 19131, 19132; also called 2'-deoxythymidine kinase; deoxythymidine kinase (phosphorylating); thymidine kinase; thymidine kinase (ATP:thymidine)
ATP + Deoxyuridine <=> ADP + H+ + dUMP
  ATP:deoxyuridine 5'-phosphotransferase, rxn01518; EC 2.7.1.21; dG'0 -3.2 +/- 0.4 kcal/mol (eQuilibrator); KEGG R02099; MetaCyc DURIDKI-RXN; BiGG DURIK1, U15; Rhea 28206, 28207, 28208, 28209; also called deoxyuridine kinase (ATP:Deoxyuridine); deoxyuridinekinase-ATP-Deoxyuridine
ATP + Floxuridine <=> ADP + H+ + 5-Fluorodeoxyuridine monophosphate
  ATP:5-fluorodeoxyuridine 5'-phosphotransferase, rxn11761; EC 2.7.1.21; dG'0 -3.0 +/- 0.4 kcal/mol (eQuilibrator); KEGG R08233
ATP + N-Ribosylnicotinamide <=> ADP + H+ + Nicotinamide ribonucleotide
  ATP:N-ribosylnicotinamide 5'-phosphotransferase, rxn01671; EC 2.7.1.22; KEGG R02324; MetaCyc RIBOSYLNICOTINAMIDE-KINASE-RXN; BiGG RNMK; Rhea 14017, 14018, 14019, 14020; also called ribosylnicotinamide kinase; ribosylnicotinamide kinase (phosphorylating)
ATP + NAD <=> NADP + ADP + H+
  ATP:NAD+ 2'-phosphotransferase, rxn00077; EC 2.7.1.23; dG'0 -2.0 +/- 0.0 kcal/mol (openTECR); KEGG R00104; MetaCyc NAD-KIN-RXN; BiGG NADK, NADKm, POS5_1, POS5_2, UTR1_1, UTR1_2; Rhea 18629, 18630, 18631, 18632; also called DPN kinase; NAD kinase; NAD+ kinase; NADH kinase POS5
NAD + GTP <=> NADP + GDP + H+
  NAD kinase (GTP), rxn10056; EC 2.7.1.23
NAD + dATP <=> NADP + H+ + dADP
  NAD kinase (dATP), rxn10057; EC 2.7.1.23; dG'0 -2.0 +/- 2.1 kcal/mol (dGPredictor)
NAD + dGTP <=> NADP + H+ + dGDP
  NAD kinase (dGTP), rxn10058; EC 2.7.1.23
NAD + dCTP <=> NADP + H+ + dCDP
  NAD kinase (dCTP), rxn10059; EC 2.7.1.23
NAD + TTP <=> NADP + H+ + dTDP
  NAD kinase (dTTP), rxn10060; EC 2.7.1.23
ATP + NAD <=> NADP + ADP + H+
  RXNBWI-16.d, rxn28003; EC 2.7.1.23; dG'0 -2.0 +/- 0.0 kcal/mol (openTECR); KEGG R00104; MetaCyc NAD-KIN-RXN; BiGG NADK, NADKm, POS5_1, POS5_2, UTR1_1, UTR1_2; Rhea 18629, 18630, 18631, 18632; also called ATP:NAD+ 2'-phosphotransferase; DPN kinase; NAD kinase; NAD+ kinase; obsolete duplicate of rxn00077, rxn30190, rxn38696
ATP + NAD <=> NADP + ADP + H+
  NADH kinase POS5, mitochondrial, rxn30190; EC 2.7.1.23; dG'0 -2.0 +/- 0.0 kcal/mol (openTECR); KEGG R00104; MetaCyc NAD-KIN-RXN; BiGG NADK, NADKm, POS5_1, POS5_2, UTR1_1, UTR1_2; Rhea 18629, 18630, 18631, 18632; also called ATP:NAD+ 2'-phosphotransferase; DPN kinase; NAD kinase; NAD+ kinase; obsolete duplicate of rxn00077, rxn28003, rxn38696
ATP + NAD <=> NADP + ADP + H+
  RXNBWI-19.x, rxn38696; EC 2.7.1.23; dG'0 -2.0 +/- 0.0 kcal/mol (openTECR); KEGG R00104; MetaCyc NAD-KIN-RXN; BiGG NADK, NADKm, POS5_1, POS5_2, UTR1_1, UTR1_2; Rhea 18629, 18630, 18631, 18632; also called ATP:NAD+ 2'-phosphotransferase; DPN kinase; NAD kinase; NAD+ kinase; obsolete duplicate of rxn00077, rxn28003, rxn30190
ATP + Dephospho-CoA <=> ADP + CoA + H+
  ATP:dephospho-CoA 3'-phosphotransferase, rxn00100; EC 2.7.1.24; dG'0 -0.3 +/- 0.0 kcal/mol (openTECR); KEGG R00130; MetaCyc DEPHOSPHOCOAKIN-RXN; BiGG DPCOAK, DPCOAKm, U96, U97; Rhea 18245, 18246, 18247, 18248; also called 3'-dephospho-CoA kinase; ATP:3'-dephospho-CoA 3'-phosphotransferase; Dephospho-CoA kinase; Dephosphocoa kinase
ATP + Dephospho-CoA <=> ADP + CoA + H+
  Dephosphocoa kinase, rxn30214; EC 2.7.1.24; dG'0 -0.3 +/- 0.0 kcal/mol (openTECR); KEGG R00130; MetaCyc DEPHOSPHOCOAKIN-RXN; BiGG DPCOAK, DPCOAKm, U96, U97; Rhea 18245, 18246, 18247, 18248; also called 3'-dephospho-CoA kinase; ATP:3'-dephospho-CoA 3'-phosphotransferase; ATP:dephospho-CoA 3'-phosphotransferase; Dephospho-CoA kinase; obsolete duplicate of rxn00100, rxn33067
ATP + Dephospho-CoA <=> ADP + CoA + H+
  Dephospho-CoA kinase, rxn33067; EC 2.7.1.24; dG'0 -0.3 +/- 0.0 kcal/mol (openTECR); KEGG R00130; MetaCyc DEPHOSPHOCOAKIN-RXN; BiGG DPCOAK, DPCOAKm, U96, U97; Rhea 18245, 18246, 18247, 18248; also called 3'-dephospho-CoA kinase; ATP:3'-dephospho-CoA 3'-phosphotransferase; ATP:dephospho-CoA 3'-phosphotransferase; Dephosphocoa kinase; obsolete duplicate of rxn00100, rxn30214
ATP + APS <=> ADP + 3-phosphoadenylylsulfate + H+
  ATP:adenylylsulfate 3'-phosphotransferase, rxn00361; EC 2.7.1.25; dG'0 -0.3 +/- 2.1 kcal/mol (dGPredictor); KEGG R00509; MetaCyc ADENYLYLSULFKIN-RXN; BiGG ADSK, ADSKr, MET14; Rhea 24152, 24153, 24154, 24155; also called 5'-phosphoadenosine sulfate kinase; APS kinase; ATP:adenylyl-sulfate 3'-phosphotransferase; Adenosine-5'phosphosulfate kinase
ATP + Adenylylselenate <=> ADP + H+ + 3'-Phosphoadenylylselenate
  ATP:adenylylsulfate 3'-phosphotransferase, rxn03372; EC 2.7.1.25; dG'0 -0.3 +/- 2.1 kcal/mol (dGPredictor); KEGG R04928
ATP + APS <=> ADP + 3-phosphoadenylylsulfate + H+
  adenosine phosphosulfokinase, rxn19075; EC 2.7.1.25; dG'0 -0.3 +/- 2.1 kcal/mol (dGPredictor); KEGG R00509; MetaCyc ADENYLYLSULFKIN-RXN; BiGG ADSK, ADSKr, MET14; Rhea 24152, 24153, 24154, 24155; also called 5'-phosphoadenosine sulfate kinase; APS kinase; ATP:adenylyl-sulfate 3'-phosphotransferase; ATP:adenylylsulfate 3'-phosphotransferase; obsolete duplicate of rxn00361, rxn27688
ATP + APS <=> ADP + 3-phosphoadenylylsulfate + H+
  Adenylylsulfate kinase, rxn27688; EC 2.7.1.25; dG'0 -0.3 +/- 2.1 kcal/mol (dGPredictor); KEGG R00509; MetaCyc ADENYLYLSULFKIN-RXN; BiGG ADSK, ADSKr, MET14; Rhea 24152, 24153, 24154, 24155; also called 5'-phosphoadenosine sulfate kinase; APS kinase; ATP:adenylyl-sulfate 3'-phosphotransferase; ATP:adenylylsulfate 3'-phosphotransferase; obsolete duplicate of rxn00361, rxn19075
2 ATP + Sulfate <=> ADP + PPi + 3-phosphoadenylylsulfate
  Lumped PAPS Synthesis, rxn34004; EC 2.7.1.25, 2.7.7.4
ADP + H+ => ATP + APS
  unnamed reaction, rxn46550; EC 2.7.1.25; dG'0 -462.9 +/- 1.9 kcal/mol (dGPredictor); MetaCyc ADENYLYLSULFKIN-RXN; not balanced as written (MI:C:-10/H:-11/N:-5/O:-13/P:-2/S:-1|CI:4)
ATP + Riboflavin <=> ADP + FMN + H+
  ATP:riboflavin 5'-phosphotransferase, rxn00392; EC 2.7.1.26; dG'0 4.9 +/- 0.8 kcal/mol (eQuilibrator); KEGG R00549; MetaCyc RIBOFLAVINKIN-RXN; BiGG FMN1_1, FMN1_2, RBFK, RBFKm; Rhea 14357, 14358, 14359, 14360; also called FK; RFK; Riboflavin kinase; flavokinase
ATP + Riboflavin <=> ADP + FMN + H+
  riboflavin kinase, rxn20779; EC 2.7.1.26; dG'0 4.9 +/- 0.8 kcal/mol (eQuilibrator); KEGG R00549; MetaCyc RIBOFLAVINKIN-RXN; BiGG FMN1_1, FMN1_2, RBFK, RBFKm; Rhea 14357, 14358, 14359, 14360; also called ATP:riboflavin 5'-phosphotransferase; FK; RFK; flavokinase; obsolete duplicate of rxn00392, rxn32424
ATP + Riboflavin <=> ADP + FMN + H+
  RIBOFLAVINKIN-RXN.d, rxn32424; EC 2.7.1.26; dG'0 4.9 +/- 0.8 kcal/mol (eQuilibrator); KEGG R00549; MetaCyc RIBOFLAVINKIN-RXN; BiGG FMN1_1, FMN1_2, RBFK, RBFKm; Rhea 14357, 14358, 14359, 14360; also called ATP:riboflavin 5'-phosphotransferase; FK; RFK; Riboflavin kinase; obsolete duplicate of rxn00392, rxn20779
ATP + Phycite <=> ADP + H+ + D-Erythritol 4-phosphate
  ATP:erythritol 4-phosphotransferase, rxn01754; EC 2.7.1.27; dG'0 -3.6 +/- 1.5 kcal/mol (dGPredictor); KEGG R02430; MetaCyc ERYTHRITOL-KINASE-RXN; Rhea 20708, 20709, 20710, 20711; also called erythritol kinase; erythritol kinase (phosphorylating)
ATP + D-Glyceraldehyde <=> ADP + H+ + Glyceraldehyde3-phosphate
  ATP:D-glyceraldehyde 3-phosphotransferase, rxn00780; EC 2.7.1.28; dG'0 -3.6 +/- 1.5 kcal/mol (dGPredictor); KEGG R01059; MetaCyc TRIOKINASE-RXN; Rhea 13941, 13942, 13943, 13944; also called triokinase; triose kinase
ATP + Glycerose <=> ADP + H+ + Glyceraldehyde3-phosphate
  Triose Kinase, rxn33975; EC 2.7.1.28; dG'0 -2.2 +/- 1.6 kcal/mol (dGPredictor)
ATP + Glycerone <=> ADP + H+ + Glycerone-phosphate
  ATP:glycerone phosphotransferase, rxn00744; EC 2.7.1.29; dG'0 -3.1 +/- 1.5 kcal/mol (dGPredictor); KEGG R01011; MetaCyc GLYCERONE-KINASE-RXN; BiGG DAK1, DAK2, DHAK; Rhea 15773, 15774, 15775, 15776; also called Dihydroxyacetone kinase 1; acetol kinase; acetol kinase (phosphorylating); dihydroxyacetone kinase
ATP + Glycerol <=> ADP + H+ + Glycerol-3-phosphate
  ATP:glycerol 3-phosphotransferase, rxn00615; EC 2.7.1.30; dG'0 -3.1 +/- 0.5 kcal/mol (eQuilibrator); KEGG R00847; MetaCyc GLYCEROL-KIN-RXN; BiGG GLYK, GLYKr, GUT1; Rhea 21644, 21645, 21646, 21647; also called ATP:glycerol-3-phosphotransferase; GK; Glycerol kinase; glyceric kinase
ATP + Glycerate <=> ADP + H+ + 3-Phosphoglycerate
  ATP:(R)-glycerate 3-phosphotransferase, rxn01102; EC 2.7.1.31; dG'0 -2.8 +/- 0.2 kcal/mol (eQuilibrator); KEGG R01514; MetaCyc GLY3KIN-RXN; BiGG GLYCK; Rhea 23516, 23517, 23518, 23519; also called ATP:D-glycerate 2-phosphotransferase; D-glycerate 3-kinase; D-glycerate kinase; D-glyceric acid kinase